# GPR143-TYR complex

Organism: Homo sapiens
Source: CORUM
Cell line: COS7 cells
Purification: coimmunoprecipitation; fluorescent resonance energy transfer
Reference: PMID 27720922

It is speculated, that this interaction may be required for GPR143 to function as a monitor of melanosome maturation.

Subunits (2):
- GPR143 (G protein-coupled receptor 143): G-protein coupled receptor 143
- TYR (tyrosinase): Tyrosinase

Functions: G protein-coupled receptor signaling pathway; perinuclear region of cytoplasm
